pregnenolone
Type: small molecule
Organism: Homo sapiens
Identifier: CHEBI:16581

Targets:
pregnenolone (small molecule) up-regulates the quantity of 17alpha-hydroxypregnenolone (small molecule) as its precursor. PMID 17192295
pregnenolone (small molecule) up-regulates the quantity of progesterone (small molecule) as its precursor. PMID 2243100